References for The Scorpion Toxin, Scoloptoxin (Scoloptoxin) Family (TC 8.B.26)
============================================================

Chen, M., J. Li, F. Zhang, and Z. Liu. (2014). Isolation and characterization of SsmTx-I, a Specific Kv2.1 blocker from the venom of the centipede Scolopendra Subspinipes Mutilans L. Koch. J Pept Sci 20: 159-164.
Sun, P., F. Wu, M. Wen, X. Yang, C. Wang, Y. Li, S. He, L. Zhang, Y. Zhang, and C. Tian. (2015). A distinct three-helix centipede toxin SSD609 inhibits Iks channels by interacting with the KCNE1 auxiliary subunit. Sci Rep 5: 13399.
Yang, S., Z. Liu, Y. Xiao, Y. Li, M. Rong, S. Liang, Z. Zhang, H. Yu, G.F. King, and R. Lai. (2012). Chemical punch packed in venoms makes centipedes excellent predators. Mol. Cell Proteomics 11: 640-650.